Reactions and enzymes of one metabolic pathway
- NADH:ubiquinone reductase (H+-translocating) (EC 7.1.1.2) [Homo sapiens NDUFS1, NDUFS2, NDUFS3, NDUFS7, NDUFS8, NDUFV1, NDUFV2, MT-ND1, MT-ND2, MT-ND3, MT-ND4L, MT-ND4; Mus musculus Ndufs1, Ndufs2, Ndufs3, Ndufs7, Ndufs8, Ndufv1, Ndufv2, Mtnd1, mt-Nd2, mt-Nd3, Mtnd4l, Mtnd4; Arabidopsis thaliana At1g79010, At1g16700, EMB1467, NAD7, NAD9, At5g11770, At5g08530, At4g02580, ND1, ND2, ND3, ND4L; Bacillus subtilis subsp. subtilis str. 168 ahpF]; NADH:ubiquinone reductase (Na+-transporting) (EC 7.2.1.1); NADPH dehydrogenase (quinone) (EC 1.6.5.10) [Homo sapiens CBR3, CBR4; Mus musculus Cbr3, Cbr4; Escherichia coli K-12 mdaB, nfsA]; NADH dehydrogenase (quinone) (EC 1.6.5.11); NAD(P)H dehydrogenase (quinone) (EC 1.6.5.2) [Homo sapiens NQO1; Mus musculus Nqo1; Escherichia coli K-12 chrR, kefF, kefG, nfsB, wrbA, qorB; Arabidopsis thaliana FQR1, At4g27270, At4g36750, At5g58800, NQR]; NADH:quinone reductase (non-electrogenic) (EC 1.6.5.9) [Saccharomyces cerevisiae S288C NDE1, NDE2, NDI1; Escherichia coli K-12 ndh; Arabidopsis thaliana NDA1, NDA2, NDB1, NDB2, NDB3, NDB4, NDC1]; NADH dehydrogenase (EC 1.6.99.3); dihydrolipoyl dehydrogenase (EC 1.8.1.4) [Homo sapiens DLD; Mus musculus Dld; Saccharomyces cerevisiae S288C LPD1; Escherichia coli K-12 lpdA; Arabidopsis thaliana LPD1, LPD2; Bacillus subtilis subsp. subtilis str. 168 pdhD, bfmBC, acoL]; alcohol dehydrogenase (EC 1.1.1.1) [Homo sapiens ADH1A, ADH1B, ADH1C, ADH6, ADH7, ADH5; Mus musculus Adh1, Adh7, Adh5; Saccharomyces cerevisiae S288C ADH1, ADH2, ADH3, ADH4, ADH5, SFA1; Escherichia coli K-12 yiaY, adhE, adhP, eutG, frmA; Arabidopsis thaliana ADH1, At1g22430, At1g22440, At1g32780, At1g64710, At4g22110, At5g24760, At5g42250, ADH2]: NADH + ubiquinone + 6 H+[side 1] = NAD+ + ubiquinol + 7 H+[side 2]
   note: natural substrates, multi-step reaction
   ids: KEGG R02163; MetaCyc NADH-DEHYDROG-A-RXN,RXN0-5330; SABIO-RK 11397,566; BRENDA BR36921,BS377313
- ferredoxin-NADP+ reductase (EC 1.18.1.2) [Escherichia coli K-12 fpr; Arabidopsis thaliana LFNR1, LFNR2, RFNR1, RFNR2; Bacillus subtilis subsp. subtilis str. 168 ycgT, yumC]; ferredoxin-NAD+ reductase (EC 1.18.1.3) [Escherichia coli K-12 hcaD]; adrenodoxin-NADP+ reductase (EC 1.18.1.6) [Homo sapiens FDXR; Mus musculus Fdxr; Saccharomyces cerevisiae S288C ARH1; Arabidopsis thaliana MFDR]; ferredoxin-NAD+ oxidoreductase (H+-transporting) (EC 7.1.1.11): reduced ferredoxin + NAD+ + H+ = oxidized ferredoxin + NADH
   note: natural substrates
   ids: MetaCyc RXN-21799; SABIO-RK 5464; BRENDA BR40366,BR53325
- ubiquinol oxidase (non-electrogenic) (EC 1.10.3.11) [Arabidopsis thaliana AOX1A, AOX1B, AOX1C, AOX2, AOX3, AOX4];  (EC 1.11.1); peroxidase (EC 1.11.1.7) [Homo sapiens EPX, LPO; Mus musculus Epx, Lpo; Arabidopsis thaliana PER10, PER11, PER12, PER13, PER14, PER15, PER16, PER17, PER18, PER19, PER1, PER20]; ubiquinol oxidase (H+-transporting) (EC 7.1.1.3) [Escherichia coli K-12 appB, appC, cyoB]; menaquinol oxidase (H+-transporting) (EC 7.1.1.5); quinol oxidase (electrogenic, proton-motive force generating) (EC 7.1.1.7) [Escherichia coli K-12 cydA, cydB, cydX; Bacillus subtilis subsp. subtilis str. 168 cydA, cydB]: 2 ubiquinol + O2 + n H+[side 1] = 2 ubiquinone + 2 H2O + n H+[side 2]
   note: natural substrates
   ids: MetaCyc RXN-19778,RXN-21817,RXN-6883,RXN0-5266,RXN0-5268; BRENDA BR49581,BS424473,BS442059
- electron-transferring-flavoprotein dehydrogenase (EC 1.5.5.1) [Homo sapiens ETFDH; Mus musculus Etfdh; Saccharomyces cerevisiae S288C CIR2; Arabidopsis thaliana ETFQO]: reduced electron-transferring flavoprotein + ubiquinone = electron-transferring flavoprotein + ubiquinol
   note: natural substrates, protein
   ids: KEGG R04433; BRENDA BR36912,BS259373
-  (EC 3.6.1); nucleoside-triphosphate phosphatase (EC 3.6.1.15) [Homo sapiens SMPDL3A, DDX20, ENTPD4, ENTPD7, NTPCR; Mus musculus Smpdl3a, Ddx20, Entpd4, Entpd7, Ntpcr; Bacillus subtilis subsp. subtilis str. 168 ygaC]; adenosinetriphosphatase (EC 3.6.1.3); apyrase (EC 3.6.1.5) [Homo sapiens ENTPD1, ENTPD2, ENTPD3, ENTPD8; Mus musculus Entpd1, Entpd2, Entpd3, Entpd8; Saccharomyces cerevisiae S288C YND1; Arabidopsis thaliana APY1, APY2, APY3, APY4, APY5, APY6, APY7]; ATP diphosphatase (EC 3.6.1.8) [Escherichia coli K-12 mazG]; adenylylsulfatase (EC 3.6.2.1) [Homo sapiens FHIT; Mus musculus Fhit; Arabidopsis thaliana FHIT, HINT1, HINT3, HINT4]; non-chaperonin molecular chaperone ATPase (EC 3.6.4.10) [Homo sapiens AFG2A, AFG2B, HSPA5, CLPX, HSP90AA1, HSPA8, HSPA9, LONP1; Mus musculus Afg2a, Afg2b, Hspa5, Clpx, Hsp90aa1, Hspa8, Hspa9, Lonp1; Saccharomyces cerevisiae S288C AFG2, KAR2, SSC1, SSQ1, SSB1, SSB2]; DNA helicase (EC 3.6.4.12) [Homo sapiens DHX36, ERCC6L, G3BP1, MCM2, MCM3, MCM4, MCM5, MCM6, MCM7, NAV2, RUVBL1, RUVBL2; Mus musculus Ercc6l, G3bp1, Mcm2, Mcm3, Mcm4, Mcm5, Mcm6, Mcm7, Nav2, Ruvbl1, Ruvbl2; Saccharomyces cerevisiae S288C YKU70, YKU80, MCM2, MCM3, MCM4, MCM5, MCM6, MCM7, RVB1, RVB2, STH1; Arabidopsis thaliana At2g47680, CHR12, CHR23, HVT1, KU70, KU80, MCM2, MCM3, MCM4, MCM5, MCM6, MCM7]; RNA helicase (EC 3.6.4.13) [Homo sapiens AQR, DDX19A, DDX19B, DDX10, DDX17, DDX18, DDX1, DDX20, DDX21, DDX23, DDX24, DDX25; Mus musculus Aqr, Ddx19a, Ddx10, Ddx17, Ddx18, Ddx1, Ddx20, Ddx21, Ddx24, Ddx25, Ddx27, Ddx28; Saccharomyces cerevisiae S288C SLH1, BRR2, DBP10, DBP1, DBP2, DBP3, HCA4, DBP5, DBP6, DBP7, DBP8, DBP9; Escherichia coli K-12 dbpA, deaD, hrpA, hrpB, rhlB, rhlE, srmB; Arabidopsis thaliana At2g47680, At3g62310, At1g27900, At3g26560, MEE29, At4g16680, At4g18465, At4g01020, At5g10370, FAS4, At2g35920, At1g48650; Bacillus subtilis subsp. subtilis str. 168 cshA, cshB, dbpA, yfmL]; vesicle-fusing ATPase (EC 3.6.4.6) [Homo sapiens NSF, VCP, VPS4A, VPS4B; Mus musculus Nsf, Vcp, Vps4a, Vps4b; Saccharomyces cerevisiae S288C CDC48; Arabidopsis thaliana NSF, SKD1]; peroxisome-assembly ATPase (EC 3.6.4.7); kinesin K16 (EC 3.6.4.B1); chaperonin ATPase (protein-folding, protecting from aggregation, protein stabilizing) (EC 3.6.4.B10); chromosome segregation protein SegA (EC 3.6.4.B11); presynaptic-filament-stabilizing ATPase (EC 3.6.4.B4); archaeal flagellar ATPase (EC 3.6.4.B6); RadA recombinase (EC 3.6.4.B7); clamp-loader complex (EC 3.6.4.B8); Rad54 translocase (EC 3.6.4.B9); microtubule-severing ATPase (EC 5.6.1.1) [Homo sapiens KATNAL1, KATNAL2, KATNA1, SPAST; Mus musculus Katnal1, Katnal2, Katna1, Spast; Saccharomyces cerevisiae S288C SAP1, YTA6; Arabidopsis thaliana AAA1]; chaperonin ATPase (EC 5.6.1.7) [Homo sapiens HSPD1; Mus musculus Hspd1; Escherichia coli K-12 groEL; Bacillus subtilis subsp. subtilis str. 168 groEL]; myosin ATPase (EC 5.6.1.8); magnesium chelatase (EC 6.6.1.1) [Arabidopsis thaliana CHLD, CHLH, CHLI1, CHLI2]; P-type H+-exporting transporter (EC 7.1.2.1) [Saccharomyces cerevisiae S288C PMA1, PMA2; Arabidopsis thaliana AHA10, AHA11, AHA1, AHA2, AHA3, AHA4, AHA5, AHA6, AHA7, AHA8, AHA9]; H+-transporting two-sector ATPase (EC 7.1.2.2) [Homo sapiens ATP5F1B, ATP6V1A; Mus musculus Atp5f1b, Atp6v1a; Saccharomyces cerevisiae S288C ATP2, VMA1; Escherichia coli K-12 atpA, atpD, fliI; Arabidopsis thaliana atpA, At5g08670, At5g08690, At5g08680, atpB, VHA-A, YMF19; Bacillus subtilis subsp. subtilis str. 168 atpA, atpD, fliI]; Na+-transporting two-sector ATPase (EC 7.2.2.1); P-type phospholipid transporter (EC 7.6.2.1) [Homo sapiens ABCA1, ABCA3, ABCA4, ABCA7, ABCA12, ATP10A, ATP10B, ATP10D, ATP11A, ATP11B, ATP11C, ATP8A1; Mus musculus Abca1, Abca3, Abca4, Abca12, Atp10a, Atp10b, Atp10d, Atp11a, Atp11b, Atp11c, Atp8a1, Atp8a2; Saccharomyces cerevisiae S288C DRS2, DNF2, DNF1, NEO1, DNF3; Arabidopsis thaliana ALA10, ALA11, ALA12, ALA1, ALA2, ALA3, ALA4, ALA5, ALA6, ALA7, ALA8, ALA9]; ABC-type xenobiotic transporter (EC 7.6.2.2) [Homo sapiens ABCA3, ABCB5, ABCG2, ABCB1, ABCC1, ABCC2, ABCC3, ABCC4, ABCC5, ABCC10, ABCC11, RALBP1; Mus musculus Abca3, Abcb5, Abcg2, Abcb1a, Abcb1b, Abcc1, Abcc2, Abcc3, Abcc4, Abcc5, Abcc10, Ralbp1; Escherichia coli K-12 mdlA, mdlB; Arabidopsis thaliana ABCC10, ABCC11, ABCC12, ABCC13, ABCC14, ABCC15, ABCC1, ABCC2, ABCC3, ABCC4, ABCC5, ABCC6]; tRNAMet cytidine acetyltransferase (EC 2.3.1.193) [Escherichia coli K-12 tmcA]; hexokinase (EC 2.7.1.1) [Homo sapiens HKDC1, HK1, HK2, HK3, GCK; Mus musculus Hkdc1, Hk1, Hk2, Hk3, Gck; Saccharomyces cerevisiae S288C HXK1, HXK2; Arabidopsis thaliana HXK1, HXK2, HXK3, At3g20040, At1g47840, At4g37840]; glucokinase (EC 2.7.1.2) [Saccharomyces cerevisiae S288C EMI2, GLK1; Escherichia coli K-12 glk; Bacillus subtilis subsp. subtilis str. 168 glcK]; mitogen-activated protein kinase (EC 2.7.11.24) [Homo sapiens MAPK1, MAPK3, MAPK4, MAPK6, MAPK7, MAPK8, MAPK9, MAPK10, MAPK11, MAPK12, MAPK13, MAPK14; Mus musculus Mapk1, Mapk3, Mapk4, Mapk6, Mapk7, Mapk8, Mapk9, Mapk10, Mapk11, Mapk12, Mapk13, Mapk14; Saccharomyces cerevisiae S288C FUS3, HOG1, KSS1, SLT2, SMK1; Arabidopsis thaliana MEKK2, MPK10, MPK11, MPK12, MPK13, MPK14, MPK15, MPK16, MPK17, MPK18, MPK19, MPK1]; alkaline phosphatase (EC 3.1.3.1) [Homo sapiens ALPP, ALPI, ALPG, ALPL; Mus musculus Iap, Alpg, Alpl; Saccharomyces cerevisiae S288C PHO8; Escherichia coli K-12 phoA; Bacillus subtilis subsp. subtilis str. 168 phoB, phoA, phoD]; acid phosphatase (EC 3.1.3.2) [Homo sapiens ACP7, ACP5, ACP1, ACP2, ACP3; Mus musculus Acp7, Acp5, Acp1, Acp2, Acp3; Saccharomyces cerevisiae S288C PHO3, PHO5, PHO11, PHO12, DIA3, LTP1; Escherichia coli K-12 aphA; Arabidopsis thaliana PAP10, PAP11, PAP12, PAP13, PAP15, PAP17, PAP18, PAP19, PAP20, PAP21, PAP22, PAP23]; N-acylneuraminate-9-phosphatase (EC 3.1.3.29) [Homo sapiens NANP; Mus musculus Nanp]; 5'-nucleotidase (EC 3.1.3.5) [Homo sapiens NT5C1A, NT5C1B, NT5C3A, NT5C3B, NT5C2, NT5E, ACP3; Mus musculus Nt5c1a, Nt5c1b, Nt5c3a, Nt5c3b, Nt5c2, Nt5e, Acp3; Saccharomyces cerevisiae S288C SMN1; Escherichia coli K-12 nagD, surE, ushA, yjjG, yrfG; Bacillus subtilis subsp. subtilis str. 168 yfkN, suhB, yutF]; Endopeptidase La (EC 3.4.21.53) [Homo sapiens LONP1, LONP2; Mus musculus Lonp1, Lonp2; Saccharomyces cerevisiae S288C PIM1; Escherichia coli K-12 lon; Arabidopsis thaliana LON1, LON3, LON4, LON2; Bacillus subtilis subsp. subtilis str. 168 lon1, lon2, prkA]: ATP + H2O = ADP + phosphate
   note: natural substrates
   ids: KEGG R00086; MetaCyc 3.6.3.6-RXN,ATPASE-RXN,ATPSYN-RXN; SABIO-RK 75; BRENDA BR22769
Gene names in square brackets are Swiss-Prot proteins with that EC number.

Pathway: oxidative phosphorylation (BRENDA pathway; reactions matched in BKMS-react)